Functional protein interaction network of PLOD family genes
Overexpressing PLOD family genes predict poor prognosis in gastric cancer. Shan-Shan Li, et al. J Cancer. 2020;11(1):121-131. PMC6930397, F5

Functional protein interaction network of PLOD family genes. (A) Protein interaction network of 50 functional partners with confidence score > 0.9 based on STRING database. PLOD1, 2 and 3 are the seed genes. Ten interacting partners with the highest confident scores were colored and placed in the outer shell. The other forty interacting partners were grey and placed in the inner shell. The blue lines represent the correlation between proteins and the thickness of the lines indicates the strength of data support. (B) The bubble diagram displayed the enrichment results of the 50 functional interacting partners. The top 5 enriched categories for Biological Process, Cellular Component, Molecular Function and KEGG Pathway analysis were showed.

Text mining of the figure suggests these Homo sapiens genes: PLOD1, ADAMTS2, DCN, LUM, BMP1, ADAMTS3, PCOLCE, MMP2, FBN1, SPARC, PCOLCE2, ITGAL, COL14A1, CRTAP, COL3A1, COL9A2, SERPINH1, PPIB, COL16A1, COL9A1, SOX9, COLGALT2, COL9A3, PLOD2, PLOD3, COL12A1
